precorrin-6B C5,15-methyltransferase / cobalt-precorrin-6B C5,C15-methyltransferase
KEGG ortholog K00595
Symbol: cobL-cbiET
EC: 2.1.1.132, 2.1.1.289, 2.1.1.196

Reactions catalysed
  2 S-Adenosyl-L-methionine + Precorrin 6Y <=> 2 S-Adenosyl-L-homocysteine + Precorrin 8X + CO2 (R05149)
  Cobalt-dihydro-precorrin 6 + S-Adenosyl-L-methionine <=> Cobalt-precorrin 7 + S-Adenosyl-L-homocysteine + CO2 (R07774)
  Cobalt-precorrin 7 + S-Adenosyl-L-methionine <=> Cobalt-precorrin 8 + S-Adenosyl-L-homocysteine (R07775)

Pathways
  Porphyrin metabolism (map00860)
  Metabolic pathways (map01100)
  Biosynthesis of cofactors (map01240)

Modules
  Cobalamin biosynthesis, anaerobic, uroporphyrinogen III => sirohydrochlorin => cobyrinate a,c-diamide (M00924)
  Cobalamin biosynthesis, aerobic, uroporphyrinogen III => precorrin 2 => cobyrinate a,c-diamide (M00925)

Functional classification
  Enzymes > 2. Transferases > 2.1  Transferring one-carbon groups > 2.1.1  Methyltransferases > 2.1.1.132  precorrin-6B C5,15-methyltransferase (decarboxylating)
  Enzymes > 2. Transferases > 2.1  Transferring one-carbon groups > 2.1.1  Methyltransferases > 2.1.1.196  cobalt-precorrin-6B (C15)-methyltransferase [decarboxylating]
  Enzymes > 2. Transferases > 2.1  Transferring one-carbon groups > 2.1.1  Methyltransferases > 2.1.1.289  cobalt-precorrin-7 (C5)-methyltransferase

Genes in model organisms
  Mycobacterium tuberculosis H37Rv: cobL
  Pseudomonas aeruginosa PAO1: cobL
  Synechocystis sp. PCC 6803: cbiE

Cross-references
  COG: COG2241 COG2242
  GO: 0046025 0043777 0043776

References
  Warren MJ et al. The biosynthesis of adenosylcobalamin (vitamin B12). Nat Prod Rep 19:390-412 (2002) doi:10.1039/b108967f
  Blanche F et al. Biosynthesis of vitamin B12 in Pseudomonas denitrificans: the biosynthetic sequence from precorrin-6y to precorrin-8x is catalyzed by the cobL gene product. J Bacteriol 174:1050-2 (1992) PMID:1732195
  Raux E et al. Cobalamin (vitamin B12) biosynthesis: identification and characterization of a Bacillus megaterium cobI operon. Biochem J 335 ( Pt 1):159-66 (1998) PMID:9742225
